Upon intravesical administration, NIR (808 nm) irradiation triggers mild photothermal heating (PTT) of FMCC@PNH, inducing phase transition of the thermosensitive hydrogel and controlled release of Fe/Mn@CN‐ChOx‐CS (FMCC) nanozymes
PMC13042462

Text mining of the figure suggests these Homo sapiens genes: GPX4, TBK1, CAT, IRF3, CGAS, IL6
